Agonism, Retinoic acid receptor
Key event 2201, AOP-Wiki

Level of organisation: Molecular
Downstream events: Altered expression of cell cycle genes; Decreased proliferation of cortical neural progenitor cells; Impairment, Learning and memory; Increase risk, microcephaly
Life stages: During brain development (high)

Part of:
- Retinoic acid receptor agonism during neurodevelopment leading to impaired learning and memory (AOP 520, as molecular initiating event)
- Retinoic acid receptor agonism during neurodevelopment leading to microcephaly (AOP 523, as molecular initiating event)
- Retinoic acid receptor agonism during cerebellar development leading to impaired locomotor function (AOP 532, as molecular initiating event)

How it works:
Biological state: Retinoic acid receptors (RARs) are nuclear receptors encoded by three distinct genes Rara, Rarb and Rarg (encoding RARα, RARβ, and RARγ, respectively). RARs are evolutionarily conserved in vertebrate taxa and mediate physiological processes during development and across the lifespan (reviewed in Mark et al., 2009; Duong and Rochette-Egly 2011). Functionally, RARs are ligand-activated transcription factors that require formation of heterodimers with retinoid X receptors (RXRs) α, β, and γ, and are activated by several retinoids, including all-trans-retinoic acid and its isomer, 9-cis-retinoic acid. Structurally, RARs include (1) a ligand-binding domain (LBD), (2) a DNA-binding domain (DBD) which can bind specific DNA sequences known as retinoic acid response elements (RAREs) and (3) a transcriptional activation domain (reviewed in Chambon 1996, Rastinejad 2022). In the absence of ligand, the DNA-bound RAR/RXR heterodimers are associated with corepressors, such as nuclear receptor corepressor 1 and 2 (NCoR1 and NCoR2), and constitutively repress transcription (Kurokawa et al., 1995; le Maire et al., 2010).
Biological compartments: The expression pattern of Rar genes during development has been studied in various species, with Rara having a widespread expression, while Rarb and Rarg show more complex, region-specific expression in both neural and non-neural tissues (reviewed in Dollé 2009). Rarg, although present in the embryo during neurulation, has not been detected at later prenatal and early postnatal stages of brain development in rodents (Ruberte et al., 1993; Zetterström et al., 1999). Rara and Rarb are expressed early in the neural tube epithelium and are involved in the patterning of hindbrain rhombomere segmentation (Ruberte et al., 1991; Dupé et al., 1999a). Later on during brain development, Rara and Rarb are co-expressed in the medulla oblongata, with Rarb showing localization in the somatic and visceral motor nuclei (Ruberte et al., 1993). Rara and Rarb are also co-expressed in the developing forebrain, particularly in the corpus striatum, hippocampus and cortex (Ruberte et al., 1993; Yamagata et al., 1994). Rarb is additionally present in the olfactory tubercle, and in the choroid plexuses and meninges (Ruberte et al., 1993).
General role in biology: Retinoic acid receptors function as ligand-dependent transcriptional regulators of target genes involved in cellular differentiation, proliferation and apoptosis (Gudas and Wagner 2011; Noy 2010), and therefore play crucial roles in a multitude of biological processes, such as embryonic and fetal development, including cardiovascular, respiratory and CNS development, reproduction and immunity (reviewed in Mark et al., 2009; McCaffery and Dräger 2000; Clagett-Dame and Knutson 2011; Damdimoupoulou 2019; Erkelens and Mebius 2017).
RA signalling has been extensively studied for its role in early neurodevelopmental events such as patterning of hindbrain segmentation, and there is evidence from pharmacologic and genetic ablation studies also pointing toward a later role in forebrain development (Rhinn and Dollé 2012; Schneider et al., 2001; Ribes et al., 2006; Halilagic et al., 2007; Chatzi et al., 2011; Molotkova et al., 2007; LaMantia et al., 1993).

How it is measured or detected:
There are yet no OECD methods available to measure RAR receptor agonism, although retinoic signalling has been acknowledged as one of the major endocrine pathways that can be subject to chemical perturbations (OECD 2012) and the need for its inclusion in future chemical testing strategies has been recently highlighted (Grignard et al., 2020).
RAR receptor transactivation can be measured indirectly by using cell-based reporter gene assays. Expression of luciferase and β-galactosidase reporters driven by RARE-containing promoters have been employed (Idres et al., 2002; Moise et al., 2009; Zolfaghari et al., 2019; Ababon et al., 2016) and RAR reporter assays are commercially available (e.g. INDIGO Biosciences).

References:
1. Mark M, Ghyselinck NB, Chambon P. Function of retinoic acid receptors during embryonic development. Nucl Recept Signal. 2009;7:e002.
2. Duong V, Rochette-Egly C. The molecular physiology of nuclear retinoic acid receptors. From health to disease. Biochim Biophys Acta. 2011;1812(8):1023-31.
3. Chambon P. A decade of molecular biology of retinoic acid receptors. FASEB J. 1996;10(9):940-54.
4. Rastinejad F. Retinoic acid receptor structures: the journey from single domains to full-length complex. J Mol Endocrinol. 2022;69(4):T25-T36.
5. Kurokawa R, Söderström M, Hörlein A, Halachmi S, Brown M, Rosenfeld MG, et al. Polarity-specific activities of retinoic acid receptors determined by a co-repressor. Nature. 1995;377(6548):451-4.
6. le Maire A, Teyssier C, Erb C, Grimaldi M, Alvarez S, de Lera AR, et al. A unique secondary-structure switch controls constitutive gene repression by retinoic acid receptor. Nat Struct Mol Biol. 2010;17(7):801-7.
7. Dollé P. Developmental expression of retinoic acid receptors (RARs). Nucl Recept Signal. 2009;7:e006.
8. Ruberte E, Friederich V, Chambon P, Morriss-Kay G. Retinoic acid receptors and cellular retinoid binding proteins. III. Their differential transcript distribution during mouse nervous system development. Development. 1993;118(1):267-82.
9. Zetterström RH, Lindqvist E, Mata de Urquiza A, Tomac A, Eriksson U, Perlmann T, et al. Role of retinoids in the CNS: differential expression of retinoid binding proteins and receptors and evidence for presence of retinoic acid. Eur J Neurosci. 1999;11(2):407-16.
10. Ruberte E, Dolle P, Chambon P, Morriss-Kay G. Retinoic acid receptors and cellular retinoid binding proteins. II. Their differential pattern of transcription during early morphogenesis in mouse embryos. Development. 1991;111(1):45-60.
11. Dupé V, Ghyselinck NB, Wendling O, Chambon P, Mark M. Key roles of retinoic acid receptors alpha and beta in the patterning of the caudal hindbrain, pharyngeal arches and otocyst in the mouse. Development. 1999;126(22):5051-9.
12. Yamagata T, Momoi MY, Yanagisawa M, Kumagai H, Yamakado M, Momoi T. Changes of the expression and distribution of retinoic acid receptors during neurogenesis in mouse embryos. Brain Res Dev Brain Res. 1994;77(2):163-76.
13. Gudas LJ, Wagner JA. Retinoids regulate stem cell differentiation. J Cell Physiol. 2011;226(2):322-30.
14. Noy N. Between death and survival: retinoic acid in regulation of apoptosis. Annu Rev Nutr. 2010;30:201-17.
15. McCaffery P, Dräger UC. Regulation of retinoic acid signaling in the embryonic nervous system: a master differentiation factor. Cytokine Growth Factor Rev. 2000;11(3):233-49.
16. Clagett-Dame M, Knutson D. Vitamin A in reproduction and development. Nutrients. 2011;3(4):385-428.
17. Damdimopoulou P, Chiang C, Flaws JA. Retinoic acid signaling in ovarian folliculogenesis and steroidogenesis. Reprod Toxicol. 2019;87:32-41.
18. Erkelens MN, Mebius RE. Retinoic Acid and Immune Homeostasis: A Balancing Act. Trends Immunol. 2017;38(3):168-80.
19. Rhinn M, Dollé P. Retinoic acid signalling during development. Development. 2012;139(5):843-58.
20. Schneider RA, Hu D, Rubenstein JL, Maden M, Helms JA. Local retinoid signaling coordinates forebrain and facial morphogenesis by maintaining FGF8 and SHH. Development. 2001;128(14):2755-67.
21. Ribes V, Wang Z, Dollé P, Niederreither K. Retinaldehyde dehydrogenase 2 (RALDH2)-mediated retinoic acid synthesis regulates early mouse embryonic forebrain development by controlling FGF and sonic hedgehog signaling. Development. 2006;133(2):351-61.
22. Halilagic A, Ribes V, Ghyselinck NB, Zile MH, Dollé P, Studer M. Retinoids control anterior and dorsal properties in the developing forebrain. Dev Biol. 2007;303(1):362-75.
23. Chatzi C, Brade T, Duester G. Retinoic acid functions as a key GABAergic differentiation signal in the basal ganglia. PLoS Biol. 2011;9(4):e1000609.
24. Molotkova N, Molotkov A, Duester G. Role of retinoic acid during forebrain development begins late when Raldh3 generates retinoic acid in the ventral subventricular zone. Dev Biol. 2007;303(2):601-10.
25. LaMantia AS, Colbert MC, Linney E. Retinoic acid induction and regional differentiation prefigure olfactory pathway formation in the mammalian forebrain. Neuron. 1993;10(6):1035-48.
26. OECD. Detailed Review Paper on the State of the Science on Novel In Vitro and In Vivo Screening and Testing Methods and Endpoints for Evaluating Endocrine Disruptors2012.
27. Grignard E, Håkansson H, Munn S. Regulatory needs and activities to address the retinoid system in the context of endocrine disruption: The European viewpoint. Reprod Toxicol. 2020;93:250-8.
28. Idres N, Marill J, Flexor MA, Chabot GG. Activation of retinoic acid receptor-dependent transcription by all-trans-retinoic acid metabolites and isomers. J Biol Chem. 2002;277(35):31491-8.
29. Moise AR, Alvarez S, Domínguez M, Alvarez R, Golczak M, Lobo GP, et al. Activation of retinoic acid receptors by dihydroretinoids. Mol Pharmacol. 2009;76(6):1228-37.
30. Zolfaghari R, Mattie FJ, Wei CH, Chisholm DR, Whiting A, Ross AC. CYP26A1 gene promoter is a useful tool for reporting RAR-mediated retinoid activity. Anal Biochem. 2019;577:98-109.
31. Ababon MR, Li BI, Matteson PG, Millonig JH. Quantitative Measurement of Relative Retinoic Acid Levels in E8.5 Embryos and Neurosphere Cultures Using the F9 RARE-Lacz Cell-based Reporter Assay. J Vis Exp. 2016(115).